Curated chemical-gene interactions, Comparative Toxicogenomics Database
Organism: Homo sapiens

Interactions in context:
- the compound inhibits the reaction [anthracene affects the localization of AHR protein] (PMID 19362136)
- the compound inhibits the reaction [Benzo(a)pyrene affects the localization of AHR protein] (PMID 19202560)
- the compound inhibits the reaction [1,2,5,6-dibenzanthracene results in increased activity of CYP1A1 protein] (PMID 19362136)
- the compound inhibits the reaction [anthracene results in increased activity of CYP1A1 protein] (PMID 19362136)
- the compound inhibits the reaction [Benzo(a)pyrene results in increased activity of CYP1A1 protein] (PMID 19202560)
- the compound inhibits the reaction [1,2,5,6-dibenzanthracene results in increased activity of CYP1A2 protein] (PMID 19362136)
- the compound inhibits the reaction [anthracene results in increased activity of CYP1A2 protein] (PMID 19362136)
- the compound inhibits the reaction [Benzo(a)pyrene results in increased activity of CYP1A2 protein] (PMID 19202560)

Compound: alyssin (MeSH C524316)
